Tartrazine
Mus musculus, Comparative Toxicogenomics Database, MeSH D013645

Tartrazine results in increased expression of mRNA:
- Dnmt1, Dnmt3a, Dnmt3b, Hdac2, Hdac3, Hdac8 (PMID 37447272)
- Mapk8 (PMID 28229641)

Effects on cell and tissue processes:
- Tartrazine results in increased apoptotic chromosome condensation, in Medulla Oblongata, Neurons (PMID 31936188)
- Tartrazine results in increased apoptotic chromosome condensation, in Cerebral Cortex, Neurons (PMID 31936188)
- [Tartrazine co-treated with Allura Red AC Dye] results in decreased cell population proliferation, in Neural Stem Cells, Cell Line, Transformed (PMID 20077213)
- [Tartrazine co-treated with brilliant blue] results in decreased cell population proliferation, in Neural Stem Cells, Cell Line, Transformed (PMID 20077213)
- [brilliant blue co-treated with Tartrazine] results in decreased cellular metabolic process, in Neural Stem Cells, Cell Line, Transformed (PMID 20077213)
- Tartrazine affects cellular metabolic process, in Neural Stem Cells, Cell Line, Transformed (PMID 20077213)
- [Tartrazine co-treated with Allura Red AC Dye] results in decreased cellular metabolic process, in Neural Stem Cells, Cell Line, Transformed (PMID 20077213)
- [Tartrazine co-treated with Amaranth Dye] results in decreased cellular metabolic process, in Neural Stem Cells, Cell Line, Transformed (PMID 20077213)
- [Tartrazine co-treated with brilliant blue] results in decreased cellular metabolic process, in Neural Stem Cells, Cell Line, Transformed (PMID 20077213)
- Tartrazine results in increased collagen biosynthetic process, in Liver (PMID 28356238)
- Tartrazine results in increased DNA catabolic process, endonucleolytic, in Stomach (PMID 12160896)
- Tartrazine results in increased DNA catabolic process, endonucleolytic, in Colon (PMID 12160896)
- Tartrazine affects erythrocyte homeostasis, in Erythrocytes (PMID 31936188)
- Tartrazine affects glutathione metabolic process, in Cerebrum (PMID 31936188)
- Tartrazine affects glutathione metabolic process, in Cerebellum (PMID 31936188)
- Tartrazine affects glutathione metabolic process, in Medulla Oblongata (PMID 31936188)
- [Tartrazine affects glutathione metabolic process] which results in decreased abundance of Glutathione, in Cerebrum (PMID 31936188)
- [Tartrazine affects glutathione metabolic process] which results in decreased abundance of Glutathione, in Cerebellum (PMID 31936188)
- [Tartrazine affects glutathione metabolic process] which results in decreased abundance of Glutathione, in Medulla Oblongata (PMID 31936188)
- Tartrazine results in decreased learning or memory, in Brain (PMID 22417523)
- Tartrazine affects leukocyte homeostasis, in Leukocytes (PMID 31936188)
- Tartrazine results in increased lipid oxidation, in Cerebrum (PMID 31936188)
- Tartrazine results in increased lipid oxidation, in Cerebellum (PMID 31936188)
- Tartrazine results in increased lipid oxidation, in Medulla Oblongata (PMID 31936188)
- [Tartrazine results in increased lipid oxidation] which results in increased abundance of Malondialdehyde, in Cerebrum (PMID 31936188)
- [Tartrazine results in increased lipid oxidation] which results in increased abundance of Malondialdehyde, in Cerebellum (PMID 31936188)
- [Tartrazine results in increased lipid oxidation] which results in increased abundance of Malondialdehyde, in Medulla Oblongata (PMID 31936188)
- Tartrazine results in increased locomotion involved in locomotory behavior (PMID 31936188)
- Tartrazine metabolite results in decreased sulfotransferase activity, in Liver (PMID 28356238)
- Tartrazine results in decreased sulfotransferase activity, in Liver (PMID 28356238)
- Tartrazine results in decreased superoxide dismutase activity, in Cerebellum (PMID 31936188)
- Tartrazine results in decreased superoxide dismutase activity, in Cerebrum (PMID 31936188)
- Tartrazine results in decreased superoxide dismutase activity, in Medulla Oblongata (PMID 31936188)
